gluconeogenesis II (Methanobacterium thermoautotrophicum) (MetaCyc pathway; reactions matched in BKMS-react)

1. ATP + pyruvate + HCO3- + H+ = ADP + phosphate + oxaloacetate
   enzyme: pyruvate carboxylase (EC 6.4.1.1) [Homo sapiens PC; Mus musculus Pc; Saccharomyces cerevisiae S288C PYC1, PYC2; Bacillus subtilis subsp. subtilis str. 168 pyc]
   note: intermediate (carboxybiotin-[enzyme]); natural substrates
   ids: KEGG R00344; MetaCyc PYRUVATE-CARBOXYLASE-RXN; SABIO-RK 105; BRENDA BR153
2. pyruvate + CoA + oxidized ferredoxin = acetyl-CoA + CO2 + reduced ferredoxin + 2 H+
   enzyme: pyruvate synthase (EC 1.2.7.1); 2-oxoacid oxidoreductase (ferredoxin) (EC 1.2.7.11); 3-methyl-2-oxobutanoate dehydrogenase (ferredoxin) (EC 1.2.7.7)
   note: natural substrates, generic, protein
   ids: KEGG R01196; MetaCyc PYRUFLAVREDUCT-RXN; BRENDA BR29433
3. ATP + pyruvate + H2O = AMP + phosphoenolpyruvate + phosphate
   enzyme: pyruvate kinase (EC 2.7.1.40) [Homo sapiens PKM, PKLR; Mus musculus Pkm, Pklr; Saccharomyces cerevisiae S288C CDC19, PYK2; Escherichia coli K-12 pykF, pykA; Arabidopsis thaliana At4g26390, PKP1, PKP2, PKP3, PKP4; Bacillus subtilis subsp. subtilis str. 168 pyk]; pyruvate, water dikinase (EC 2.7.9.2) [Escherichia coli K-12 ppsA]
   note: multi-step reaction; natural substrates, multi-step reaction
   ids: KEGG R00199; MetaCyc PEPSYNTH-RXN; SABIO-RK 148; BRENDA BR48097
4. 2-phospho-D-glycerate = 3-phospho-D-glycerate
   enzyme: phosphoglycerate mutase (2,3-diphosphoglycerate-dependent) (EC 5.4.2.11) [Homo sapiens PGAM1, PGAM2, PGAM4, BPGM; Mus musculus Pgam1, Pgam2, Bpgm; Saccharomyces cerevisiae S288C GPM1, GPM2, GPM3; Escherichia coli K-12 gpmA; Arabidopsis thaliana gpmA1, gpmA2]; phosphoglycerate mutase (2,3-diphosphoglycerate-independent) (EC 5.4.2.12) [Escherichia coli K-12 gpmI; Arabidopsis thaliana PGM1, PGM2; Bacillus subtilis subsp. subtilis str. 168 gpmI]
   note: natural substrates
   ids: KEGG R01518; MetaCyc 3PGAREARR-RXN,RXN-15513; SABIO-RK 7641; BRENDA BR17
5. 2-phospho-D-glycerate = phosphoenolpyruvate + H2O
   enzyme: phosphopyruvate hydratase (EC 4.2.1.11) [Homo sapiens ENO4, ENO1, ENO3, ENO2; Mus musculus Eno4, Eno1, Eno3, Eno2; Saccharomyces cerevisiae S288C ENO1, ENO2, ERR1, ERR2, ERR3; Escherichia coli K-12 eno; Arabidopsis thaliana ENO1, ENO2, ENO3; Bacillus subtilis subsp. subtilis str. 168 eno]
   note: natural substrates
   ids: KEGG R00658; MetaCyc 2PGADEHYDRAT-RXN; SABIO-RK 8; BRENDA BR3384
6. alpha-D-glucose 6-phosphate = beta-D-fructofuranose 6-phosphate
   enzyme: glucose-6-phosphate isomerase (EC 5.3.1.9) [Homo sapiens GPI; Mus musculus Gpi; Saccharomyces cerevisiae S288C PGI1; Escherichia coli K-12 pgi; Arabidopsis thaliana PGI1, PGIC; Bacillus subtilis subsp. subtilis str. 168 pgi]
   note: reversible; natural substrates
   ids: KEGG R02740; MetaCyc PGLUCISOM-RXN; BRENDA BR240
7. D-glyceraldehyde-3-phosphate + H2O + oxidized ferredoxin = 3-phospho-D-glycerate + 2 H+ + reduced ferredoxin
   enzyme: aldehyde ferredoxin oxidoreductase (EC 1.2.7.5); glyceraldehyde-3-phosphate dehydrogenase (ferredoxin) (EC 1.2.7.6)
   note: natural substrates
   ids: KEGG R07159; MetaCyc 1.2.7.6-RXN; SABIO-RK 8631; BRENDA BR48033,BS461077
8. H2CO3 = CO2 + H2O
   enzyme: carbonic anhydrase (EC 4.2.1.1) [Homo sapiens CA12, CA13, CA14, CA1, CA2, CA3, CA4, CA5A, CA5B, CA6, CA7, CA9; Mus musculus Ca12, Ca13, Ca14, Ca15, Ca1, Ca2, Ca3, Ca4, Ca5a, Ca5b, Ca6, Ca7; Saccharomyces cerevisiae S288C NCE103; Escherichia coli K-12 can, cynT; Arabidopsis thaliana ACA1, ACA2, ACA3, ACA4, ACA5, ACA6, ACA7, ACA8, BCA1, BCA2, BCA3, BCA4; Bacillus subtilis subsp. subtilis str. 168 ytiB, yvdA]; monodehydroascorbate reductase (NADH) (EC 1.6.5.4) [Arabidopsis thaliana MDAR1, MDAR2, MDAR3, MDAR4, MDAR5]
   note: A zinc protein.; natural substrates
   ids: KEGG R00132; MetaCyc RXN0-5224; SABIO-RK 703; BRENDA BR3383
9. ADP + D-fructose 6-phosphate = AMP + D-fructose 1,6-bisphosphate
   enzyme: 6-phosphofructokinase (EC 2.7.1.11) [Homo sapiens PFKL, PFKM, PFKP; Mus musculus Pfkl, Pfkm, Pfkp; Saccharomyces cerevisiae S288C PFK1, PFK2; Escherichia coli K-12 pfkA, pfkB; Arabidopsis thaliana PFK1, PFK2, PFK3, PFK4, PFK5, PFK6, PFK7; Bacillus subtilis subsp. subtilis str. 168 pfkA]; ADP-specific phosphofructokinase (EC 2.7.1.146)
   note: natural substrates
   ids: KEGG R05805,R09084; MetaCyc R302-RXN; BRENDA BR37044
10. phosphate + oxaloacetate = phosphoenolpyruvate + HCO3-
   enzyme: phosphoenolpyruvate carboxylase (EC 4.1.1.31) [Escherichia coli K-12 ppc; Arabidopsis thaliana PPC1, PPC2, PPC3, PPC4]
   note: natural substrates
   ids: MetaCyc PEPCARBOX-RXN; BRENDA BR290
11. D-fructose 1,6-bisphosphate = glycerone phosphate + D-glyceraldehyde 3-phosphate
   enzyme: fructose-bisphosphate aldolase (EC 4.1.2.13) [Homo sapiens ALDOA, ALDOB, ALDOC; Mus musculus Aldoa, Aldob, Aldoc; Saccharomyces cerevisiae S288C FBA1; Escherichia coli K-12 fbaB, fbaA; Arabidopsis thaliana FBA4, FBA5, FBA6, FBA7, FBA8, FBA1, FBA2, FBA3; Bacillus subtilis subsp. subtilis str. 168 fbaA]; tagatose-bisphosphate aldolase (EC 4.1.2.40) [Escherichia coli K-12 gatY, kbaY]
   note: natural substrates
   ids: KEGG R01068,R01070; MetaCyc F16ALDOLASE-RXN; SABIO-RK 1338,3; BRENDA BR344,BS398846
12. D-Glyceraldehyde 3-phosphate = glycerone phosphate
   enzyme: triose-phosphate isomerase (EC 5.3.1.1) [Homo sapiens TPI1; Mus musculus Tpi1; Saccharomyces cerevisiae S288C TPI1; Escherichia coli K-12 tpiA; Arabidopsis thaliana TIM, CTIMC; Bacillus subtilis subsp. subtilis str. 168 tpiA]
   note: natural substrates
   ids: KEGG R01015; MetaCyc TRIOSEPISOMERIZATION-RXN; SABIO-RK 4; BRENDA BR219
Gene names in square brackets are Swiss-Prot proteins with that EC number.